FAM83D
Type: protein
Organism: Homo sapiens
Identifier: Q9H4H8
Protein name: Scaffolding CK1 anchoring protein D

Targets:
- FAM83D up-regulates the quantity of CSNK1A1 by binding. PMID 29789297
- FAM83D up-regulates the quantity of CSNK1A1L by binding. PMID 29789297